MNXR145997: phenol kinase

Reaction: phenol (MNXM320) + phosphate (MNXM9) = phenyl phosphate (MNXM5261) + H2O (WATER)
Mass and charge balanced.
EC numbers: 3.1.3.1 (alkaline phosphatase); 3.1.3.2 (acid phosphatase); 3.1.3.48 (protein-tyrosine-phosphatase)

The same reaction in each source database:
- SABIO-RK 7186: H2O + Phenolic phosphate = Phosphate + Phenol
- ModelSEED rxn20536 (phenol kinase; PHENOLPHOS-RXN.c): Phosphate + Phenol = H2O + Phenylphosphate
